Butirosin and neomycin biosynthesis in Pseudomonas aeruginosa UCBPP-PA14
Subsystem of Pseudomonas aeruginosa PA14 (BioModels MODEL2205090001), a genome-scale metabolic model of Pseudomonas aeruginosa UCBPP-PA14. It holds 2 reactions and 2 genes.
The model assigns no subsystems; reactions are grouped by the KEGG pathway of their KEGG reaction, so a group may be only a fragment of its pathway.

1. FMN reductase (FMNRx), EC 1.5.1.42, 1.5.1.-, 1.5.1.36, 1.5.1.39, 1.5.1.41
   FMN + H+ + NADH -> Reduced FMN + NAD+  (cytosol)
   Genes: PA14_10990
   Rhea 21620, 21621; KEGG R05705; MetaNetX MNXR99607

2. Hexokinase (D-glucose:ATP) (HEX1), EC 2.7.1.2, 2.7.1.1
   ATP + D-Glucose -> ADP + D-Glucose 6-phosphate + H+  (cytosol)
   Genes: PA14_22930
   Rhea 17825, 17826; KEGG R00299; MetaNetX MNXR100612